Reaction: adenosine 3',5'-bisphosphate + Digalactosylceramidesulfate = 3'-phosphoadenylyl sulfate + Digalactosylceramide
Not balanced or not checked.

The same reaction in each source database:
- BiGG: H+ + Adenosine 3',5'-bisphosphate + Digalactosylceramidesulfate = 3'-Phosphoadenylyl sulfate + Digalactosylceramide

Names: Galactosylceramide sulfotransferase; galactosylceramide sulfotransferase
EC numbers: 2.8.2.11 (galactosylceramide sulfotransferase)
Source identifiers: BiGG GAL3ST12_cho
MetaNetX MNXR153720
